RHEA:55992: 1,2-dihexadecanoyl-sn-glycero-3-phospho-(1D-myo-inositol-5-phosphate) + ATP = 1,2-dihexadecanoyl-sn-glycero-3-phospho-(1D-myo-inositol-4,5-bisphosphate) + ADP + H(+)

Left side:
- 1,2-dihexadecanoyl-sn-glycero-3-phospho-(1D-myo-inositol-5-phosphate) [1,2-dipalmitoyl-sn-glycero-3-phospho-(1D-myo-inositol-5-phosphate)(3−)]: CHEBI:84968; formula C41H77O16P2, charge -3; SMILES CCCCCCCCCCCCCCCC(=O)OC[C@H](COP(=O)([O-])O[C@H]1[C@H](O)[C@@H](OP(=O)([O-])[O-])[C@H](O)[C@@H](O)[C@H]1O)OC(=O)CCCCCCCCCCCCCCC
- ATP [ATP(4−)]: CHEBI:30616; formula C10H12N5O13P3, charge -4; SMILES Nc1ncnc2c1ncn2[C@@H]1O[C@H](COP(=O)([O-])OP(=O)([O-])OP(=O)([O-])[O-])[C@@H](O)[C@H]1O
Right side:
- 1,2-dihexadecanoyl-sn-glycero-3-phospho-(1D-myo-inositol-4,5-bisphosphate) [1,2-dihexadecanoyl-sn-glycero-3-phospho-(1D-myo-inositol-4,5-bisphosphate)(5−)]: CHEBI:83423; formula C41H76O19P3, charge -5; SMILES CCCCCCCCCCCCCCCC(=O)OC[C@H](COP(=O)([O-])O[C@@H]1[C@H](O)[C@H](O)[C@@H](OP(=O)([O-])[O-])[C@H](OP(=O)([O-])[O-])[C@H]1O)OC(=O)CCCCCCCCCCCCCCC
- ADP [ADP(3−)]: CHEBI:456216; formula C10H12N5O10P2, charge -3; SMILES Nc1ncnc2c1ncn2[C@@H]1O[C@H](COP(=O)([O-])OP(=O)([O-])[O-])[C@@H](O)[C@H]1O
- H(+) [hydron]: CHEBI:15378; formula H, charge 1; SMILES [H+]
Reaction SMILES (left to right): CCCCCCCCCCCCCCCC(=O)OC[C@H](COP(=O)([O-])O[C@H]1[C@H](O)[C@@H](OP(=O)([O-])[O-])[C@H](O)[C@@H](O)[C@H]1O)OC(=O)CCCCCCCCCCCCCCC.NC1=NC=NC2=C1N=CN2[C@@H]1O[C@H](COP(=O)([O-])OP(=O)([O-])OP(=O)([O-])[O-])[C@@H](O)[C@H]1O>>CCCCCCCCCCCCCCCC(=O)OC[C@H](COP(=O)([O-])O[C@@H]1[C@H](O)[C@H](O)[C@@H](OP(=O)([O-])[O-])[C@H](OP(=O)([O-])[O-])[C@H]1O)OC(=O)CCCCCCCCCCCCCCC.NC1=NC=NC2=C1N=CN2[C@@H]1O[C@H](COP(=O)([O-])OP(=O)([O-])[O-])[C@@H](O)[C@H]1O.[H+]
Status: approved, chemically balanced.
Gene Ontology function: GO:0016309 1-phosphatidylinositol-5-phosphate 4-kinase activity
Specific form of: a 1,2-diacyl-sn-glycero-3-phospho-(1D-myo-inositol-5-phosphate) + ATP = a 1,2-diacyl-sn-glycero-3-phospho-(1D-myo-inositol-4,5-bisphosphate) + ADP + H(+) (RHEA:12280)

Enzymes curated in Swiss-Prot (16 proteins, 10 organisms):
- Homo sapiens (Human): PIP4K2A, Phosphatidylinositol 5-phosphate 4-kinase type-2 alpha (P48426; physiological direction left-to-right; experimental; PMID:23326584, PMID:26774281); PIP4K2B, Phosphatidylinositol 5-phosphate 4-kinase type-2 beta (P78356; physiological direction left-to-right; experimental; PMID:26774281); PIP4K2C, Phosphatidylinositol 5-phosphate 4-kinase type-2 gamma (Q8TBX8; physiological direction left-to-right; experimental; PMID:26774281)
- Bos taurus (Bovine): PIP4K2C, Phosphatidylinositol 5-phosphate 4-kinase type-2 gamma (Q0P5F7; physiological direction left-to-right; by similarity)
- Danio rerio (Zebrafish) (Brachydanio rerio): pip4k2c, Phosphatidylinositol 5-phosphate 4-kinase type-2 gamma (Q6IQE1; physiological direction left-to-right; by similarity)
- Gallus gallus (Chicken): PIP4K2A, Phosphatidylinositol 5-phosphate 4-kinase type-2 alpha (Q5F356; physiological direction left-to-right; by similarity)
- Mus musculus (Mouse): Pip4k2a, Phosphatidylinositol 5-phosphate 4-kinase type-2 alpha (O70172; physiological direction left-to-right; by similarity); Pip4k2b, Phosphatidylinositol 5-phosphate 4-kinase type-2 beta (Q80XI4; physiological direction left-to-right; by similarity); Pip4k2c, Phosphatidylinositol 5-phosphate 4-kinase type-2 gamma (Q91XU3; physiological direction left-to-right; by similarity)
- Pongo abelii (Sumatran orangutan) (Pongo pygmaeus abelii): PIP4K2C, Phosphatidylinositol 5-phosphate 4-kinase type-2 gamma (Q5R488; physiological direction left-to-right; by similarity)
- Rattus norvegicus (Rat): Pip4k2c, Phosphatidylinositol 5-phosphate 4-kinase type-2 gamma (O88370; physiological direction left-to-right; by similarity); Pip4k2b, Phosphatidylinositol 5-phosphate 4-kinase type-2 beta (O88377; physiological direction left-to-right; by similarity); Pip4k2a, Phosphatidylinositol 5-phosphate 4-kinase type-2 alpha (Q9R0I8; physiological direction left-to-right; by similarity)
- Sus scrofa (Pig): PIP4K2A, Phosphatidylinositol 5-phosphate 4-kinase type-2 alpha (O13010; physiological direction left-to-right; by similarity)
- Xenopus laevis (African clawed frog): pip4k2c, Phosphatidylinositol 5-phosphate 4-kinase type-2 gamma (Q5PQ01; physiological direction left-to-right; by similarity)
- Xenopus tropicalis (Western clawed frog) (Silurana tropicalis): pip4k2c, Phosphatidylinositol 5-phosphate 4-kinase type-2 gamma (Q6GL14; physiological direction left-to-right; by similarity)

Literature: PMID:19641220, PMID:26774281
